polymyxin B1 (cpd26059) in ModelSEED biochemistry

formula C56H103N16O13, charge 5, mass 1202.0; SMILES CC[C@@H](C)CCCCC(=O)N[C@@H](CC[NH3+])C(=O)N[C@H](C(=O)N[C@@H](CC[NH3+])C(=O)N[C@H]1CCNC(=O)[C@H]([C@@H](C)O)NC(=O)[C@H](CC[NH3+])NC(=O)[C@H](CC[NH3+])NC(=O)[C@H](CC(C)C)NC(=O)[C@@H](Cc2ccccc2)NC(=O)[C@H](CC[NH3+])NC1=O)[C@@H](C)O; InChIKey WQVJHHACXVLGBL-GOVYWFKWSA-S

MetaCyc CPD0-1277

Formed in:
- H2O [inside] + ATP [inside] + polymyxin B1 [inside] => ADP [inside] + Phosphate [inside] + H+ [inside] + polymyxin B1 [outside] (rxn18874, EC 3.6.3.44)